# HFE
Organism: Homo sapiens
Identifier: Q30201
Protein name: Hereditary hemochromatosis protein

Regulation collected from pathway and interaction resources:
B2M (Beta-2-microglobulin) acts on HFE [BioGRID, CellTalkDB, DIP, EMBRACE, Fantom5, HINT, HPRD, IntAct, Lit-BM-17, Ramilowski2015, SPIKE, STRING, iTALK; PMID 20618438, 10791995, 9546397, 10638746, 15965644, 33961781, 17145710]
TF (Serotransferrin) acts on HFE [CellTalkDB, InnateDB; PMID 15056661, 19254567]
RGMA (Repulsive guidance molecule A) acts on HFE [CellTalkDB; PMID 22728873]
AR (Androgen receptor) regulates transcription of HFE [HTRIdb; PMID 20610535]
FOXP3 (Forkhead box protein P3) regulates transcription of HFE [HTRIdb; PMID 20554955]
PARP1 (Poly [ADP-ribose] polymerase 1) regulates transcription of HFE [TRRUST; PMID 24184271]
Transcription factors without a cited paper, each regulates transcription of HFE: E2F1 [PAZAR, RegNetwork, TRED, DoRothEA confidence A]
hsa-miR-200a-3p targets the mRNA of HFE [miRTarBase; PMID 23708087]
hsa-miR-200b-3p targets the mRNA of HFE [miRTarBase; PMID 23708087]
hsa-miR-200c targets the mRNA of HFE [miRTarBase; PMID 23708087]
Small molecules without a cited paper, each acts on HFE: 10113978 [CancerDrugsDB]
Binding partners, no direction known: TFR2 [HINT, HPMR, HPRD, InnateDB, KEGG; PMID 10638746, 19254567, 16893896, 9465039]; TFRC [BioGRID, CellPhoneDB, DIP, HINT, HPRD, InnateDB, IntAct, Lit-BM-17; PMID 11027676, 14691533, 20133674, 9546397, 10638746, 15965644, 19254567, 9465039, 20618438]

Intercellular roles and location: cell surface, cell surface ligand, ecm, extracellular, intracellular, plasma membrane, plasma membrane transmembrane, transmembrane, transmembrane predicted